RPL32 (Homo sapiens): relations recorded in Comparative Toxicogenomics Database
This database curates links between chemicals and genes. Its gene-to-gene pairs are inferred by rule, often only because both genes are linked to the same chemical, so the cited papers may not show a direct effect.

RPL32 has its expression controlled by FGF2 [PMID 37664457]; INS [PMID 28628672]; LARP1 [PMID 25940091].
RPL32 has its state changed by AQP7 [PMID 11972053, 32406909]; AQP9 [PMID 11972053, 19341753, 32406909]; AS3MT [PMID 28537708, 32406909]; CTSL [PMID 23968587, 32406909]; GSTO1 [PMID 16930657, 32406909]; OGA; PNP [PMID 12928150, 19248796, 32406909]; SLCO1B1 [PMID 16479312, 32406909].
RPL32 is affected by 17beta-estradiol [PMID 23019147]; 3-isobutyl-1-methyl-7H-xanthine [PMID 28628672]; 4,4'-sulfonyldiphenol [PMID 28628672, 34186270]; Amino Acids [PMID 25940091]; Arsenic [PMID 25304211]; Bisphenol B [PMID 34186270]; Lactic Acid [PMID 30851411]; N(alpha)-methyl-L-tryptophan [PMID 31054353]; Resveratrol [PMID 23557933]; arsenite(3-) [PMID 32406909]; atrazine [PMID 22378314, 31315571]; azoxystrobin [PMID 33512557]; bisphenol A [PMID 37567409]; bisphenol F [PMID 28628672]; chloropicrin [PMID 26352163]; copper(II) chloride [PMID 17211630]; dexamethasone [PMID 28628672]; disodium selenite [PMID 18175754]; enzyme inhibitor [PMID 23301498]; fenpyroximate [PMID 33512557]; gallic acid [PMID 34408198]; hydrogen peroxide [PMID 21751221]; indometacin [PMID 28628672]; ivermectin [PMID 32959892]; methylisothiazolinone [PMID 31629900].
RPL32 is affected by perfluorooctanoic acid [PMID 26879310]; pyrimidifen [PMID 33512557]; ribonucleotide; rotenone [PMID 33512557]; sirolimus [PMID 25940091]; sodium arsenite [PMID 30528433]; sunitinib [PMID 31533062]; ursodeoxycholic acid [PMID 18422935].
RPL32 is in a complex with EIF4G1; G3BP1; LARP1.